Relations of Homo sapiens LINC00635 in Comparative Toxicogenomics Database, through Pathway Commons

LINC00635 is affected by leflunomide [PMID 28988120].